C5a-C6a:N1b+*-*+O6a:C1c+O5a-C1c+O6a; N1b-N1a:C5a-*:C1c-C1c
KEGG reaction class RC01227 (atom-type changes at the reaction centre, the different atoms and the matched atoms)

## Substrate-product pairs
* L-Glutamate / N-Acetylaspartylglutamylglutamate
* L-Alanine / N-Acetyldemethylphosphinothricin tripeptide
* L-Cysteine / delta-(L-2-Aminoadipyl)-L-cysteinyl-D-valine
* N6,N6,N6-Trimethyl-L-lysine / Protein N6,N6,N6-trimethyl-L-lysine
* Biocytin / Holo-[carboxylase]

## Reactions
* N6,N6,N6-Trimethyl-L-lysine + 2 Protein <=> Protein N6,N6,N6-trimethyl-L-lysine + 2 H2O (R04313)
* Biocytin + 2 Peptide <=> Holo-[carboxylase] + 2 H2O (R04869)
* L-2-Aminoadipate + L-Valine + L-Cysteine + 3 ATP + H2O <=> delta-(L-2-Aminoadipyl)-L-cysteinyl-D-valine + 3 AMP + 3 Diphosphate (R04870)
* N-Acetyldemethylphosphinothricin + 2 L-Alanine + 3 ATP + H2O <=> N-Acetyldemethylphosphinothricin tripeptide + 3 AMP + 3 Diphosphate (R08872)
* 2 ATP + N-Acetyl-L-aspartate + 2 L-Glutamate <=> 2 ADP + 2 Orthophosphate + N-Acetylaspartylglutamylglutamate (R10679)

## Pathways
* Lysine degradation (rn00310)
* Penicillin and cephalosporin biosynthesis (rn00311)
* Biotin metabolism (rn00780)
* Metabolic pathways (rn01100)

## Orthologs
* N-(5-amino-5-carboxypentanoyl)-L-cysteinyl-D-valine synthase [EC:6.3.2.26] (K12743)
* phosphinothricin tripeptide synthetase PhsA (K12911)
* phosphinothricin tripeptide synthetase phsB [EC:6.2.1.67] (K12912)
* phosphinothricin tripeptide synthetase PhsC (K12913)
* N-acetylaspartylglutamate/N-acetylaspartylglutamylglutamate synthase [EC:6.3.2.41 6.3.2.42] (K18311)
